bik (ZFIN:ZDB-GENE-041210-181)
Organism: Danio rerio
Type: Gene Ontology causal activity model

Annotated activities:
- bik acts causally upstream of or within not positive regulation of endopeptidase activity [mutant phenotype: PMID 16888646]
- bik acts causally upstream of or within positive regulation of apoptotic process [direct assay: PMID 16888646]